Organism: Corynebacterium jeikeium K411
Source: RegPrecise 3
Regulator type: RNA regulatory element
Size: 7 genes in 1 operons
Method: comparative genomics reconstruction; positions are relative to the first gene's start codon

Regulated operons:
- thiC-thiE-cg0121-thiO-thiS-thiG-thiF. Element: CACAACCGAACACGG... at -114 (score 39.5). Genes: thiC (jk0855): Phosphomethylpyrimidine synthase; thiE (jk0854): Thiamin-phosphate pyrophosphorylase (EC 2.5.1.3); cg0121 (jk0853): major facilitator superfamily permease; thiO (jk0852): Glycine oxidase ThiO (EC 1.4.3.19); thiS (jk0851): Sulfur carrier protein ThiS; thiG (jk0850): Thiazole synthase; thiF (jk0849): Sulfur carrier protein adenylyltransferase ThiF.

Regulon: TPP regulon
Biological process: Thiamine biosynthesis
Effector: Thiamine pyrophosphate
Regulator family: RF00059
Regulog: TPP - Corynebacteriaceae
